Lotus alkaloids exert neuroprotection by regulating inflammation triggered by LPS
Neuroprotective Potential of Major Alkaloids from Nelumbo nucifera (Lotus): Mechanisms and Therapeutic Implications. Douyang Zhao, et al. Int J Mol Sci. 2025 Sep;26(17). PMC12428744, F3

Lotus alkaloids exert neuroprotection by regulating inflammation triggered by LPS. Nuciferine, neferine, and isoliensinine attenuate inflammatory responses by inhibiting the phosphorylation and subsequent proteasomal degradation of inhibitor of kappa B alpha (IκBα), thereby suppressing the activation of the NF-κB signaling pathway. This results in the downregulation of inducible nitric oxide synthase (iNOS) expression and inflammatory mediators, including TNF-α, IL-1β, PGE2, and NO production, thereby decreasing inflammation. Furthermore, neferine inhibits mechanistic Target of Rapamycin (mTOR) activation, thereby reducing autophagy dysfunction

Automatic matches of the figure's words to Homo sapiens gene names (unchecked): IRF6, MTOR, NFKB1, TNF, IL1A, IL1B, NOS2, ISYNA1
